Ro 61-8048
organism not stated, Comparative Toxicogenomics Database, MeSH C110196

Ro 61-8048 results in decreased activity of protein:
- KMO (PMID 15954116)
